Type: synthetic organic

Targets:
GluN2A [GRIN2A] (antagonist, selective; human)
GluN2B [GRIN2B] (antagonist, selective; human)
GluN2C [GRIN2C] (antagonist, selective; human)
GluN2D [GRIN2D] (antagonist, selective; human)

Ligand: d-AP5